Organism: Methanococcus maripaludis (strain DSM 14266 / JCM 13030 / NBRC 101832 / S2 / LL)

Sub-pathway: AMP from adenine
Step 1 of 1: Adenine phosphoribosyltransferase, gene apt2 (MMP0660), UniProt Q6LZG8, EC 2.4.2.7
  AMP + diphosphate = 5-phospho-alpha-D-ribose 1-diphosphate + adenine [RHEA:16609]
  Location: Cytoplasm
  Function: Catalyzes a salvage reaction resulting in the formation of AMP, that is energically less costly than de novo synthesis.
  Evidence for the pathway: by sequence model

Pathway: AMP biosynthesis via salvage pathway (purine metabolism) in Methanococcus maripaludis (strain DSM 14266 / JCM 13030 / NBRC 101832 / S2 / LL).
